Fatty-acid amide hydrolase 1 (gene FAAH, UniProt O00519, HMDBP02888, locus 1p35-p34); also called Anandamide amidohydrolase 1, Oleamide hydrolase 1

Organism: Homo sapiens
Type: enzyme
EC: 3.5.1.99, 3.1.1.-
Location: Cytoplasm; Endomembrane system; Single-pass membrane protein; cytoskeleton
General function: Involved in carbon-nitrogen ligase activity, with glutamine as amido-N-donor
Specific function: Degrades bioactive fatty acid amides like oleamide, the endogenous cannabinoid, anandamide and myristic amide to their corresponding acids, thereby serving to terminate the signaling functions of these molecules. Hydrolyzes polyunsaturated substrate anandamide preferentially as compared to monounsaturated substrates.
Domains: Amidase (PF01425)

Pathways
Retrograde endocannabinoid signaling (map04723)

Associated metabolites
Anandamide; Thiopental (PMID 12839875, 11752352); 4-Hydroxypropofol (PMID 19933260, 10592235); Water; Arachidonic acid; Ethanolamine; Oleamide; Oleic acid; Ammonia

Gene Ontology
Biological process: fatty acid catabolic process
Cellular component: integral to membrane; organelle membrane; cytoskeleton; cytoplasm; endomembrane system
Function: ligase activity; ligase activity, forming carbon-nitrogen bonds; carbon-nitrogen ligase activity, with glutamine as amido-n-donor; catalytic activity
Molecular function: acylglycerol lipase activity; phospholipid binding; amidase activity; carbon-nitrogen ligase activity, with glutamine as amido-N-donor; fatty acid amide hydrolase activity

References
PMID 15489334, PMID 16710414, PMID 18083107, PMID 16959974, PMID 12665801, PMID 9122178, PMID 9878243, PMID 17015445, PMID 12060782